FIG1 (SGD:S000000244)
GO-CAM causal activity model. Organism: Saccharomyces cerevisiae S288C.

Annotated activities:
- FIG1 acts in cell morphogenesis involved in conjugation with cellular fusion [PMID 9456310]
- FIG1 has no recorded molecular function [GO_REF:0000015]
- FIG1 acts in cytogamy [PMID 9456310]
Other statements:
- FIG1 (located in fungal-type cell wall) [PMID 9456310]
- FIG1 (located in fungal-type vacuole) [PMID 26928762]
- FIG1 (located in mating projection tip) [PMID 12374868]